# UDP-D-glucuronate carboxy-lyase (UDP-D-apiose-forming)
KEGG reaction R01386

Equation
UDP-glucuronate <=> UDP-apiose + CO2

Compounds
* CO2 (C00011, CO2)
* UDP-glucuronate (C00167, C15H22N2O18P2)
* UDP-apiose (C01623, C14H22N2O16P2)

Substrate-product pairs
* UDP-glucuronate / UDP-apiose (RC01811)

Pathways
* Amino sugar and nucleotide sugar metabolism (map00520)
* Metabolic pathways (map01100)
* Biosynthesis of nucleotide sugars (map01250)

Orthologs
* UDP-apiose/xylose synthase (AXS, K12449): Arabidopsis AXS2, AXS1

Comment
* UDP-D-apiose/UDP-D-xylose synthase
* also forming UDP-D-xylose (see R01384)
